ModelSEED biochemistry: compounds

Spinosyn K (cpd11349): formula C40H64NO10, charge 1, mass 718.0; SMILES CC[C@H]1CCC[C@H](O[C@H]2CC[C@H]([NH+](C)C)[C@@H](C)O2)[C@@H](C)C(=O)C2=C[C@@H]3[C@@H](C=C[C@@H]4C[C@@H](O[C@@H]5O[C@@H](C)[C@H](O)[C@@H](OC)[C@H]5OC)C[C@@H]34)[C@@H]2CC(=O)O1; InChIKey JVXKZYLRDBNKCL-KXRJSVEISA-O; KEGG C15708; MetaCyc CPD-25530; reaction: dTDP-D-forosamine + (2R,3aS,5aR,5bS,9S,13S,14R,16aS,16bR)-9-ethyl-13-hydroxy-2-{[(3R,4R,5S,6S)-5-hydroxy-3,4-dimethoxy-6-methyloxan-2-yl]oxy}-14-methyl-1H,2H,3H,3aH,5aH,5bH,6H,7H,9H,10H,11H,12H,13H,14H,15H,16aH,16bH-as-indaceno[3,2-d]oxacyclododecane-7,15-dione <=> H+ + dTDP + Spinosyn K (rxn58898)
Spinosyn P (cpd11350): formula C39H62NO10, charge 1, mass 704.0; SMILES CC[C@H]1CCC[C@H](O[C@H]2CC[C@H]([NH+](C)C)[C@@H](C)O2)[C@@H](C)C(=O)C2=C[C@@H]3[C@@H](C=C[C@@H]4C[C@@H](O[C@@H]5O[C@@H](C)[C@H](O)[C@@H](O)[C@H]5OC)C[C@@H]34)[C@@H]2CC(=O)O1; InChIKey GWXUECNDJTYZFN-PNXRJMMDSA-O; KEGG C15709; MetaCyc CPD-25534
Phoslactomycin B (cpd11351): formula C25H39NO8P, charge -1, mass 513.0; SMILES CC[C@H]1C=CC(=O)O[C@H]1/C=C/C(O)(CC[NH3+])[C@@H](C[C@@H](O)/C=C\C=C/C1CCCCC1)OP(=O)([O-])[O-]; InChIKey GAIPQMSJLNWRGC-MZAVDHTQSA-M; synonyms phospholine; KEGG C15710; MetaCyc CPD-22120
Balhimycin (cpd11352): formula C66H74Cl2N9O24, charge 1, mass 1446.0; SMILES C[NH2+][C@H](CC(C)C)C(=O)N[C@H]1C(=O)N[C@@H](CC(N)=O)C(=O)N[C@H]2C(=O)N[C@H]3C(=O)N[C@H](C(=O)N[C@H](C(=O)[O-])c4cc(O)cc(O)c4-c4cc3ccc4O)[C@H](O[C@H]3C[C@](C)([NH3+])C(=O)[C@H](C)O3)c3ccc(c(Cl)c3)Oc3cc2cc(c3O[C@@H]2O[C@H](CO)[C@@H](O)[C@H](O)[C@H]2O)Oc2ccc(cc2Cl)[C@H]1O; InChIKey WKNFBFHAYANQHF-QNSRRSNQSA-O; KEGG C15711; MetaCyc CPD-17525
Melithiazole E (cpd11353): formula C20H26N2O4S2, charge 0, mass 422.0; SMILES COC(=O)/C=C(/OC)[C@H](C)[C@H](/C=C/c1csc(-c2csc(C(C)C)n2)n1)OC; InChIKey LRTJMINIVSPVMX-ZVJWTWILSA-N; synonyms Cystothiazole A; KEGG C15712
Myxochromide S1 (cpd11355): formula C38H54N6O8, charge 0, mass 722.0; SMILES C/C=C/C=C/C=C/C=C/C=C/C=C/C=C/C(=O)N(C)[C@@H]1C(=O)N[C@@H](CC(C)C)C(=O)N[C@@H](C)C(=O)N[C@@H](C)C(=O)N[C@@H](CCC(N)=O)C(=O)O[C@@H]1C; InChIKey BHYCLFCOZPICKT-CNDSVILGSA-N; KEGG C15714
Myxochromide S2 (cpd11356): formula C39H56N6O8, charge 0, mass 736.0; SMILES CC/C=C/C=C/C=C/C=C/C=C/C=C/C=C/C(=O)N(C)[C@@H]1C(=O)N[C@@H](CC(C)C)C(=O)N[C@@H](C)C(=O)N[C@@H](C)C(=O)N[C@@H](CCC(N)=O)C(=O)O[C@@H]1C; InChIKey XDRGEWSCPMOTER-NDSCBTMZSA-N; KEGG C15715
Myxochromide S3 (cpd11357): formula C40H56N6O8, charge 0, mass 748.0; SMILES C/C=C/C=C/C=C/C=C/C=C/C=C/C=C/C=C/C(=O)N(C)[C@@H]1C(=O)N[C@@H](CC(C)C)C(=O)N[C@@H](C)C(=O)N[C@@H](C)C(=O)N[C@@H](CCC(N)=O)C(=O)O[C@@H]1C; InChIKey OPTHDMYHZAOJMC-GHQGPCFMSA-N; KEGG C15716
ECO 02301 (cpd11358): formula C70H108N2O20, charge 0, mass 1297.0; SMILES CC(/C=C/CC/C=C/C=C/C=C/C=C/C(=O)NC1=C([O-])CCC1=O)C(O)C(C)C(O)/C=C/C=C/C=C/C=C/C=C/CC(O[C@@H]1O[C@@H](C)[C@H](O)[C@@H](O)[C@H]1O)C(C)C(=O)CC(O)CC(O)CC(O)/C=C/CC(O)CC(O)CC(O)CC(O)/C=C/CC(O)CC(O)CCC[NH3+]; InChIKey NLVFTSADLUSKGV-TUEZCROESA-N; KEGG C15717
Coelichelin (cpd11360): formula C21H40N7O11, charge 1, mass 566.0; SMILES C[C@@H](O)[C@@H](NC(=O)[C@H]([NH3+])CCCN(O)C=O)C(=O)N(O)CCC[C@H](NC(=O)[C@H]([NH3+])CCCN(O)C=O)C(=O)[O-]; InChIKey ZPJLQAOTGYKOBJ-OVYGPGRDSA-O; KEGG C15719
Lyngbyatoxin (cpd11361): formula C27H39N3O2, charge 0, mass 437.0; SMILES C=CC(C)(CCC=C(C)C)c1ccc2c3c(c[nH]c13)CC(CO)NC(=O)C(C(C)C)N2C; InChIKey KISDGNGREAJPQR-UHFFFAOYSA-N; synonyms Lyngbyatoxin A; KEGG C15720
Triostin A (cpd11362): formula C50H62N12O12S2, charge 0, mass 1086.0; SMILES CC(C)[C@H]1C(=O)OC[C@@H](NC(=O)c2cnc3ccccc3n2)C(=O)N[C@@H](C)C(=O)N(C)[C@H]2CSSC[C@@H](C(=O)N1C)N(C)C(=O)[C@H](C)NC(=O)[C@H](NC(=O)c1cnc3ccccc3n1)COC(=O)[C@H](C(C)C)N(C)C2=O; InChIKey GULVULFEAVZHHC-IITWSDOJSA-N; KEGG C15721
Echinomycin (cpd11363): formula C51H64N12O12S2, charge 0, mass 1100.0; SMILES CSC1SCC2C(=O)N(C)C(C(C)C)C(=O)OC[C@@H](NC(=O)c3cnc4ccccc4n3)C(=O)NC(C)C(=O)N(C)C1C(=O)N(C)C(C(C)C)C(=O)OC[C@@H](NC(=O)c1cnc3ccccc3n1)C(=O)NC(C)C(=O)N2C; InChIKey AUJXLBOHYWTPFV-MXGHYKICSA-N; synonyms Quinomycin A; KEGG C15722
Zwittermicin A (cpd11367): formula C13H30N6O8, charge 2, mass 398.0; SMILES NC(=O)NC[C@H](NC(=O)[C@H](O)[C@@H](O)[C@@H]([NH3+])[C@@H](O)C[C@H](O)[C@H]([NH3+])CO)C(N)=O; InChIKey FYIPKJHNWFVEIR-FXQWNPMTSA-P; synonyms Zwittermicin_A; KEGG C15726; MetaCyc CPD-18237; reaction: H2O + proto-zwittermicin A <=> Zwittermicin A + CPD-18252 (rxn40739)
Thiocoraline (cpd11368): formula C48H55N10O12S6, charge -1, mass 1156.0; SMILES CSCC1C(=O)SCC(NC(=O)c2nc3ccccc3cc2O)C(=O)NCC(=O)N(C)C2CSSCC(C(=O)N1C)N(C)C(=O)CNC(=O)C(NC(=O)c1nc3ccccc3cc1[O-])CSC(=O)C(CSC)N(C)C2=O; InChIKey UPGGKUQISSWRJJ-UHFFFAOYSA-M; KEGG C15727
Chivosazole A (cpd11369): formula C49H71NO12, charge 0, mass 865.0; SMILES COC1CC(O)/C=C/C=C/C=C\C(C)C(C(C)C(O)CC(C)O)OC(=O)/C=C\C=C\C=C/C(C)=C/C(C)C(O[C@@H]2O[C@H](C)[C@@H](O)[C@H](OC)[C@H]2OC)/C=C\C=Cc2coc(n2)C1C; InChIKey OVMUGRSUGHRYEC-VJDNGFIESA-N; KEGG C15728
Chivosazole B (cpd11370): formula C48H69NO12, charge 0, mass 851.0; SMILES CO[C@H]1[C@H](OC2/C=C\C=Cc3coc(n3)C(C)C(O)CC(O)/C=C/C=C/C=C\C(C)C(C(C)C(O)CC(C)O)OC(=O)/C=C\C=C\C=C/C(C)=C/C2C)O[C@H](C)[C@@H](O)[C@@H]1OC; InChIKey FWDYAUGDLMQNBQ-XZXGPIRGSA-N; KEGG C15729
Chivosazole C (cpd11371): formula C47H67NO12, charge 0, mass 837.0; SMILES COC1CC(O)/C=C/C=C/C=C\C(C)C(C(C)C(O)CC(C)O)OC(=O)/C=C\C=C\C=C/C(C)=C/C(C)C(O[C@@H]2O[C@H](C)[C@@H](O)[C@H](O)[C@H]2O)/C=C\C=Cc2coc(n2)C1C; InChIKey OTUVKXUFJAKVNU-VWWXXOFZSA-N; KEGG C15730
Chivosazole D (cpd11372): formula C47H67NO12, charge 0, mass 837.0; SMILES CO[C@@H]1[C@@H](O)[C@H](OC2/C=C\C=Cc3coc(n3)C(C)C(O)CC(O)/C=C/C=C/C=C\C(C)C(C(C)C(O)CC(C)O)OC(=O)/C=C\C=C\C=C/C(C)=C/C2C)O[C@H](C)[C@H]1O; InChIKey HWGRMPUVMIHVLL-ZGHACMAFSA-N; KEGG C15731
Chivosazole E (cpd11373): formula C46H65NO12, charge 0, mass 823.0; SMILES CC1=C\C(C)C(O[C@@H]2O[C@H](C)[C@@H](O)[C@H](O)[C@H]2O)/C=C\C=Cc2coc(n2)C(C)C(O)CC(O)/C=C/C=C/C=C\C(C)C(C(C)C(O)CC(C)O)OC(=O)/C=C\C=C/C=C\1; InChIKey UMUMBLZPRQHELQ-JMZWMVLASA-N; KEGG C15732
Chivosazole F (cpd11374): formula C41H57NO8, charge 0, mass 691.0; SMILES COC1CC(O)/C=C/C=C/C=C\C(C)C(C(C)C(O)CC(C)O)OC(=O)/C=C\C=C\C=C/C(C)=C/C(C)C(O)/C=C\C=Cc2coc(n2)C1C; InChIKey ATQKOUYCGKRYRF-GDDXYXLTSA-N; KEGG C15733
Patellamide A (cpd11375): formula C35H50N8O6S2, charge 0, mass 742.0; SMILES CC[C@H](C)[C@@H]1NC(=O)c2csc(n2)[C@@H](C(C)C)NC(=O)[C@H]2N=C(O[C@@H]2C)[C@H]([C@@H](C)CC)NC(=O)c2csc(n2)[C@@H](C(C)C)NC(=O)[C@@H]2COC1=N2; InChIKey ZGJIVWQOEHQWLW-SWTUTNCKSA-N; KEGG C15734; MetaCyc CPD-22770; reaction: prepatellamide A containing thiazole residues <=> Patellamide A (rxn59462)
Patellamide C (cpd11376): formula C37H46N8O6S2, charge 0, mass 762.0; SMILES CC[C@H](C)[C@@H]1NC(=O)c2csc(n2)[C@@H](C)NC(=O)[C@H]2N=C(O[C@@H]2C)[C@H](C(C)C)NC(=O)c2csc(n2)[C@@H](Cc2ccccc2)NC(=O)[C@H]2N=C1O[C@@H]2C; InChIKey CFXBLGFMQUFLKS-FUEDQDKVSA-N; KEGG C15735; MetaCyc CPD-22772; reaction: patellamide C precursor peptide containing thiazole residues <=> Patellamide C (rxn59419)
Patellamide B (cpd11377): formula C38H48N8O6S2, charge 0, mass 776.0; SMILES CC[C@H](C)[C@@H]1NC(=O)c2csc(n2)[C@@H](C)NC(=O)[C@H]2N=C(O[C@@H]2C)[C@H](CC(C)C)NC(=O)c2csc(n2)[C@@H](Cc2ccccc2)NC(=O)[C@H]2N=C1O[C@@H]2C; InChIKey FDAPKNJHIHKHDM-XGKKPBRYSA-N; KEGG C15736; MetaCyc CPD-22771
Patellamide D (cpd11378): formula C38H48N8O6S2, charge 0, mass 776.0; SMILES CC[C@H](C)[C@@H]1NC(=O)c2csc(n2)[C@@H](Cc2ccccc2)NC(=O)[C@H]2N=C(O[C@@H]2C)[C@H]([C@@H](C)CC)NC(=O)c2csc(n2)[C@@H](C)NC(=O)[C@H]2N=C1O[C@@H]2C; InChIKey HZUISCIYFHWTKA-WLCQTKGUSA-N; KEGG C15737; MetaCyc CPD-22773
Ascidiacyclamide (cpd11379): formula C36H52N8O6S2, charge 0, mass 756.0; SMILES CC[C@H](C)[C@@H]1NC(=O)c2csc(n2)[C@@H](C(C)C)NC(=O)[C@H]2N=C(O[C@@H]2C)[C@H]([C@@H](C)CC)NC(=O)c2csc(n2)[C@@H](C(C)C)NC(=O)[C@H]2N=C1O[C@@H]2C; InChIKey QBRRPBPLIGDANJ-AXCFFLBZSA-N; KEGG C15738
Enniatin B (cpd11381): formula C33H57N3O9, charge 0, mass 639.0; SMILES CC(C)[C@H]1C(=O)O[C@H](C(C)C)C(=O)N(C)[C@@H](C(C)C)C(=O)O[C@H](C(C)C)C(=O)N(C)[C@@H](C(C)C)C(=O)O[C@H](C(C)C)C(=O)N1C; InChIKey MIZMDSVSLSIMSC-VYLWARHZSA-N; KEGG C15740
Methylsulfomycin I (cpd11382): formula C55H54N16O16S2, charge 0, mass 1258.0; SMILES C=C(NC(=O)C(=C)NC(=O)C(=C)NC(=O)c1ccc2c(n1)-c1nc(oc1C)C(=C)NC(=O)C(=C)NC(=O)c1nc(oc1C)/C(=C/C)NC(=O)c1csc(n1)C(OC)NC(=O)c1nc(oc1C)/C(=C/C(C)O)NC(=O)C(C(C)O)NC(=O)c1csc-2n1)C(N)=O; InChIKey AGPXPIZWMMLJPG-CBZXLTCLSA-N; KEGG C15741
Cyanopeptolin A (cpd11383): formula C46H72N10O12, charge 0, mass 956.0; SMILES CCCCCC(=O)NC(CC(=O)[O-])C(=O)NC1C(=O)NC(CCCNC(N)=[NH2+])C(=O)NC2CCC(O)N(C2=O)C(CC(C)C)C(=O)N(C)C(Cc2ccccc2)C(=O)NC(C(C)C)C(=O)OC1C; InChIKey XKZZUWLVOGBTLH-UHFFFAOYSA-N; KEGG C15742
Cyanopeptolin S (cpd11384): formula C40H63N9O14S, charge 0, mass 925.0; SMILES CCC(C)C1NC(=O)C(Cc2ccccc2)N(C)C(=O)C(C(C)CC)N2C(=O)C(CCC2O)NC(=O)C(CCCNC(N)=[NH2+])NC(=O)C(NC(=O)C(O)COS(=O)(=O)[O-])C(C)OC1=O; InChIKey LQLBUPVHKUILGJ-UHFFFAOYSA-N; KEGG C15743
Spicamycin (cpd11392): formula C30H51N7O7, charge 0, mass 621.0; SMILES CC(C)CCCCCCCCCCCCC(=O)NCC(=O)NC1C(O)C(O)C(Nc2ncnc3[nH]cnc23)OC1C(O)CO; InChIKey YBZRLMLGUBIIDN-UHFFFAOYSA-N; KEGG C15751
Lienomycin (cpd11393): formula C67H108NO18, charge 1, mass 1214.0; SMILES C=CCCC1=CCC(OC2OC(C)C(O)C(O)C2O)C(C)C(=O)CC(O)CC(O)CC(O)C=CCC(O)CC(O)CC(O)CC(/C=C/CC(O)/C=C/CC(O)CCC[NH3+])OC(=O)CCC=CC=C/C=C/C=C/C=C/C(C)C(O)C(C)C(O)C=CCC1; InChIKey YUGKVAOWNQMSPU-UAGSSESZSA-O; KEGG C15752
Dihydroalbocycline (cpd11394): formula C18H30O4, charge 0, mass 310.0; SMILES CO[C@H]1/C=C/[C@@](C)(O)CCC(=O)O[C@H](C)[C@@H](C)CC/C=C/1C; InChIKey XIHUXEHAQPSMTF-SIMDOIPESA-N; KEGG C15753
Septacidin (cpd11395): formula C30H51N7O7, charge 0, mass 621.0; SMILES CC(C)CCCCCCCCCCCCC(=O)NCC(=O)N[C@@H]1[C@@H](O)[C@H](O)[C@@H](Nc2ncnc3[nH]cnc23)O[C@H]1C(O)CO; InChIKey YBZRLMLGUBIIDN-CGWIKHJNSA-N; KEGG C15754; MetaCyc CPD-25567; reaction: 14-methylpentadecanoate + SEP-384 <=> H2O + Septacidin (rxn59882)
Dihydropicromycin (cpd11396): formula C28H50NO8, charge 1, mass 528.0; SMILES CCC1OC(=O)C(C)C(=O)C(C)C(OC2OC(C)CC([NH+](C)C)C2O)C(C)CC(C)C(=O)CCC1(C)O; InChIKey PZIAAMUMLHGAFI-UHFFFAOYSA-O; KEGG C15755
Antibiotic TA (cpd11397): formula C35H61NO8, charge 0, mass 623.0; SMILES CCCC1OC(=O)C(C)CC(C)CCCCC(=O)CCCC(CC)/C=C/C=C(\COC)CCC(O)C(O)CC(O)CNC1=O; InChIKey VQWNGCSUNKJFLW-ACPVBGRSSA-N; KEGG C15756
Enniatin D (cpd11398): formula C34H59N3O9, charge 0, mass 653.0; SMILES CC(C)C[C@H]1C(=O)O[C@H](C(C)C)C(=O)N(C)[C@@H](C(C)C)C(=O)O[C@H](C(C)C)C(=O)N(C)[C@@H](C(C)C)C(=O)O[C@H](C(C)C)C(=O)N1C; InChIKey PKDCQKBQAKLZBD-SCUYQTRWSA-N; synonyms Enniatin B4; KEGG C15757
Lankacidin C (cpd11399): formula C25H33NO7, charge 0, mass 459.0; SMILES CC(=O)C(=O)N[C@@H]1/C=C(C)/C=C/[C@@H](O)C/C=C(C)/C=C/[C@@H](O)C[C@H]2OC(=O)[C@]1(C)C(=O)[C@@H]2C; InChIKey ATDILMLBOZKFGI-JUTMVFGESA-N; KEGG C15758
Hedamycin (cpd11400): formula C41H52N2O11, charge 2, mass 748.0; SMILES Cc1cc2c(c3oc(C4(C)OC4C4OC4C)cc(=O)c13)C(=O)c1c(O)c(C3CC(C)([NH+](C)C)C(O)C(C)O3)cc(C3CC([NH+](C)C)C(O)C(C)O3)c1C2=O; InChIKey RZOFHOWMWMTHDX-UHFFFAOYSA-P; KEGG C15759
Pederin (cpd11401): formula C25H45NO9, charge 0, mass 503.0; SMILES C=C1C[C@](OC)([C@H](O)C(=O)N[C@@H](OC)[C@@H]2C[C@@H](O)C(C)(C)[C@@H](C[C@@H](COC)OC)O2)O[C@H](C)[C@@H]1C; InChIKey ZNEZZONMADKYTB-VRCUBXEUSA-N; KEGG C15760; MetaCyc CPD-21471; reaction: S-Adenosyl-L-methionine + pseudopederin <=> S-Adenosyl-homocysteine + H+ + Pederin (rxn57225)
Onnamide (cpd11403): formula C39H63N5O12, charge 0, mass 793.0; SMILES C=C1C[C@](OC)([C@H](O)C(=O)N[C@H]2OCO[C@H]3[C@@H]2O[C@H](C[C@H](O)CCC/C=C/C=C/C=C/C(=O)NC(CCCNC(N)=[NH2+])C(=O)[O-])C(C)(C)[C@@H]3OC)O[C@H](C)[C@@H]1C; InChIKey YWUNVHXKGMPHDM-PZFGWAPWSA-N; synonyms Onnamide A; KEGG C15762
SW 163C (cpd11404): formula C52H59N10O14S2, charge -1, mass 1112.0; SMILES CC1NC(=O)C(NC(=O)c2nc3ccccc3cc2[O-])COC(=O)C2(CC2C)N(C)C(=O)C2CSSCC(C(=O)N(C)C3(CC3C)C(=O)OCC(NC(=O)c3nc4ccccc4cc3O)C(=O)NC(C)C(=O)N2C)N(C)C1=O; InChIKey LWKICZFLUHYJAT-UHFFFAOYSA-M; KEGG C15763